Phosphopentomutase (gene DEOB, UniProt A1AJV0, HMDBP12269); also called Phosphodeoxyribomutase

Organism: Escherichia coli APEC O1
EC: 5.4.2.7
Specific function: Phosphotransfer between the C1 and C5 carbon atoms of pentose.
Domains: Metalloenzyme (PF01676)

Associated metabolites
2-Deoxy-D-ribose

Pathways
5-phospho-alpha-D-ribose 1-diphosphate biosynthesis; pentose phosphate pathway; Purine metabolism (map00230)

Gene Ontology
Biological process: deoxyribonucleotide catabolic process; 5-phosphoribose 1-diphosphate biosynthetic process; cellular metabolic compound salvage
Cellular component: cytoplasm
Molecular function: magnesium ion binding; manganese ion binding; phosphopentomutase activity

References
PMID 17293413